Kinetic measurements of one enzymatic reaction
Papaver somniferum: Methyltransferases (EC 2.1.1), 7OMT (Q6WUC2). Source: (R,S)-Reticuline 7-O-methyltransferase and (R,S)-norcoclaurine 6-O-methyltransferase of Papaver somniferum - cDNA cloning and characterization of methyl transfer enzymes of alkaloid biosynthesis in opium poppy (PMID 14675446).
  forward direction; recombinant; pH 8, 35 °C; concentration((S)-Reticuline) 0 to 0.0004 M, Km((S)-Reticuline) 1.6e-05 M, concentration(S-Adenosyl-L-methionine) 0 to 0.0004 M, Vmax 4e-12 mol/s, Km(S-Adenosyl-L-methionine) 0.00036 M, kcat 0.07 s^-1, kcat/Km((S)-Reticuline) 4500 M^-1 s^-1

Reaction: S-Adenosyl-L-methionine + (S)-Reticuline <-> S-Adenosyl-L-homocysteine + Laudanine (SABIO-RK)
Pathways: Biosynthesis of secondary metabolites; Isoquinoline alkaloid biosynthesis
KEGG Reaction: R08787
MetaNetX Reaction: MNXR150420